Candidate Homo sapiens genes, from OCR of the figure and alias matching: SMAD1, MSC, RUNX2, CXCR5, HGF, SMAD3

Caption: Context-dependent modulation of stem cell differentiation, fibrosis and Neuronal Differentiation by SERPINE1/PAI-1. This schematic summarizes the pleiotropic roles of PAI-1 across three distinct biological processes. (Top Panel) MSC Tri-lineage Differentiation: PAI-1 regulates the fate of MSCs. Knockdown or inhibition generally favors chondrogenesis and adipogenesis, whereas PAI-1 overexpression is linked to cellular senescence and SASP. Its role in osteogenesis is complex and context-dependent. (Middle Panel) Fibrosis: PAI-1 acts as a profibrotic driver in the liver, lung, kidney, and skin, promoting ECM accumulation via MMP inhibition and ERK/JNK signaling. Paradoxically, in the heart, PAI-1 deficiency exacerbates spontaneous cardiac fibrosis. (Bottom Panel) Neuronal Differentiation: PAI-1 exerts a dual effect on neurons. It can inhibit neurite outgrowth and migration by suppressing tPA activity but also promotes neuronal survival and gliogenesis via TGF-β1/Smad3 and anti-apoptotic (Bcl-2) pathways in specific contexts such as Fragile X syndrome. Abbreviations: Bcl-2, B-cell lymphoma 2; Bcl-XL, B-cell lymphoma-extra large; BMP, bone morphogenetic protein; COX-2, cyclooxygenase-2; CXCR5, C-X-C motif chemokine receptor 5; ECM, extracellular matrix; ERK, extracellular signal-regulated kinase; HGF, hepatocyte growth factor; IL, interleukin; JNK, c-Jun N-terminal kinase; MMP, matrix metalloproteinase; NF-κB, nuclear factor kappa-light-chain-enhancer of activated B cells; PA, plasminogen activator; PGE2, prostaglandin E2; RUNX2, Runt-related transcription factor 2; SASP, senescence-associated secretory phenotype; SM22α, smooth muscle protein 22-alpha; TGF-β, transforming growth factor-beta; tPA, tissue-type plasminogen activator; TrkA, tropomyosin receptor kinase A; uPA, urokinase-type plasminogen activator; VEGF, vascular endothelial growth factor
Paper: PAI-1: A Key Signal at the Crossroads of Stem Cell Differentiation and Senescence. Jihan Ke, et al. Int J Mol Sci. 2026 Jan;27(1). PMC12785347, F3
Pathway figure: Context-dependent modulation of stem cell differentiation, fibrosis and Neuronal Differentiation by SERPINE1/PAI-1
